Organism: Homo sapiens
Source: miRTarBase
Content: experimentally tested microRNA to target interactions; genes are those of the organism named

Repressed targets with strong evidence (3):
- BMPR1A (bone morphogenetic protein receptor type 1A): Luciferase reporter assay, Western blot; PMID 24882581
- CD274 (CD274 molecule): Luciferase reporter assay, qRT-PCR; PMID 24577056
- TLR4 (toll like receptor 4): ELISA, Luciferase reporter assay, qRT-PCR, Western blotting (site UAAUAAGUAUUAAAUGCUGCCAC); PMID 31763742

Weak evidence from HITS-CLIP, PMID 19536157 (4):
KAZALD1 KCNJ6 FAM174C ADCYAP1

Weak evidence from HITS-CLIP, PMID 23313552 (6):
OTUD5, CENPK, AFF1, RPF2, XPO6, SCAMP3

Weak evidence from HITS-CLIP, PMID 23824327 (3):
PAK4, DVL1, GABRB1

Weak evidence from PAR-CLIP, PMID 20371350 (2):
- ATG2A (autophagy related 2A)
- KLHL15 (kelch like family member 15)

Weak evidence from PAR-CLIP, PMID 21572407 (4):
- AURKA (aurora kinase A)
- CDC42SE2 (CDC42 small effector 2)
- CDK6 (cyclin dependent kinase 6)
- IGF1R (insulin like growth factor 1 receptor)

Weak evidence from PAR-CLIP, PMID 22012620 (2):
- XPNPEP2 (X-prolyl aminopeptidase 2)
- CRIM1 (cysteine rich transmembrane BMP regulator 1)

Weak evidence from PAR-CLIP, PMID 22291592 (1):
- RALY (RALY heterogeneous nuclear ribonucleoprotein)

Weak evidence from PAR-CLIP, PMID 23446348 (6):
- POU3F3 (POU class 3 homeobox 3)
- SGMS2 (sphingomyelin synthase 2)
- BRPF3 (bromodomain and PHD finger containing 3)
- E2F3 (E2F transcription factor 3)
- GOLGA7 (golgin A7)
- AMD1 (adenosylmethionine decarboxylase 1)

Weak evidence from PAR-CLIP, PMID 23592263 (20):
- ADISSP (adipose secreted signaling protein)
- ANKHD1-EIF4EBP3 (ANKHD1-EIF4EBP3 readthrough)
- ANKRD42 (ankyrin repeat domain 42)
- BCL7A (BAF chromatin remodeling complex subunit BCL7A)
- CASZ1 (castor zinc finger 1)
- CCNF (cyclin F)
- CERS1 (ceramide synthase 1)
- CITED2 (Cbp/p300 interacting transactivator with ED-rich tail 2)
- EIF4EBP3 (eukaryotic translation initiation factor 4E binding protein 3)
- EPS15L1 (epidermal growth factor receptor pathway substrate 15 like 1)
- FRMPD3 (FERM and PDZ domain containing 3)
- HCFC1 (host cell factor C1)
- HES7 (hes family bHLH transcription factor 7)
- MKNK2 (MAPK interacting serine/threonine kinase 2)
- MNT (MAX network transcriptional repressor)
- NPFFR1 (neuropeptide FF receptor 1)
- PATL1 (PAT1 homolog 1, processing body mRNA decay factor)
- PIEZO1 (piezo type mechanosensitive ion channel component 1 (Er blood group))
- SHISA5 (shisa family member 5)
- ZSWIM4 (zinc finger SWIM-type containing 4)

Weak evidence from PAR-CLIP, PMID 24398324 (3):
- KRT8 (keratin 8)
- PFN1 (profilin 1)
- TXNIP (thioredoxin interacting protein)

Weak evidence from PAR-CLIP, PMID 26701625 (19):
DGCR8, DDX6, MCM5, JUND, CLUH, POLL, PRAG1, NFIC, DBNDD1, KMT2B, GET3, TFAP2A, ANKRD52, SPEN, CBX2, ZBTB7B, SCAMP4, SH3GL1, LMNB2

Weak evidence from PAR-CLIP, PMID 27292025 (5):
- CELF3 (CUGBP Elav-like family member 3)
- MOAP1 (modulator of apoptosis 1)
- POTEG (POTE ankyrin domain family member G)
- POTEM (POTE ankyrin domain family member M)
- YPEL4 (yippee like 4)

microRNA: hsa-miR-885-3p
